Glycosylphosphatidylinositol-N-acetylglucosaminyltransferase complex
Organism: Saccharomyces cerevisiae S288C
Complex Portal accession: CPX-1274
Also called: N-Acetyl-Glucosamine-transferase PI-GlcNAc-T complex; GPI-GnT complex; GPI-N-acetylglucosaminyltransferase complex; GPI-GlcNAc transferase complex

Monoglycosyltransferase complex that catalyses the transfer of N-acetylglucosamine from UDP-N-acetylglucosamine to the 6-position of phosphatidylinositol, the first, and committed, step of glycosylphosphatidylinositol (GPI) biosynthesis. GPI is a complex glycolipid with a core structure, phosphoethanolamine-6-mannose-alpha1,2-mannose-alpha1,6-mannose-alpha1,4-glucosamine-alpha1,6-inositol-phospholipid that functions as a membrane anchor for many cell surface proteins.

Gene Ontology: endoplasmic reticulum membrane (GO:0005789); phosphatidylinositol N-acetylglucosaminyltransferase activity (GO:0017176); glycosylphosphatidylinositol-N-acetylglucosaminyltransferase (GPI-GnT) complex (GO:0000506); fungal-type cell wall organization (GO:0031505)

Components:
1. SPT14 (Phosphatidylinositol N-acetylglucosaminyltransferase GPI3 subunit, UniProt P32363)
2. GPI2 (Phosphatidylinositol N-acetylglucosaminyltransferase GPI2 subunit, UniProt P46961)
3. GPI1 (Phosphatidylinositol N-acetylglucosaminyltransferase subunit GPI1, UniProt P53306)
4. GPI15 (Phosphatidylinositol N-acetylglucosaminyltransferase subunit GPI15, UniProt P53961)
5. ERI1 (Phosphatidylinositol N-acetylglucosaminyltransferase ERI1 subunit, UniProt P62651)
6. GPI19 (Phosphatidylinositol N-acetylglucosaminyltransferase subunit GPI19, UniProt Q04082)

EC: 2.4.1.198
Rhea reactions: RHEA:14789
Evidence: biological system reconstruction evidence based on inference from background scientific knowledge used in manual assertion (ECO:0005547)
References: PMID 16859984, PMID 23135325